Caption: Biosynthesis pathway of myo-inositol in mammalian cells
Paper: Myo-Inositol: Pharmacokinetics, Biological Functions, and Therapeutic Potential in Liver Protection: Insights from Preclinical Models. Tomasz Antonowski, et al. Antioxidants (Basel). 2026 Mar;15(3). PMC13024216, F1
Pathway figure: Myo-Inositol: Pharmacokinetics, Biological Functions, and Therapeutic Potential in Liver Protection: Insights from Preclinical Models
